RHEA:10352: arylalkyl acylamidase

Enzyme classification: EC 3.5.1.76, arylalkyl acylamidase
Equation: an N-acetylarylalkylamine + H2O = an aralkylamine + acetate
Left side:
- an N-acetylarylalkylamine [N-acetylarylalkylamine]: CHEBI:18096; formula C3H6NOR, charge 0; SMILES *CNC(C)=O
- H2O [water]: CHEBI:15377; formula H2O, charge 0; SMILES O
Right side:
- an aralkylamine [aralkylammonium]: CHEBI:88332; formula CH5NR, charge 1; SMILES *C[NH3+]
- acetate: CHEBI:30089; formula C2H3O2, charge -1; SMILES CC(=O)[O-]
Reaction SMILES (left to right): *CNC(C)=O.[H]O[H]>>*C[NH3+].CC(=O)[O-]
Status: approved, chemically balanced.
Gene Ontology function: GO:0047416 arylalkyl acylamidase activity
Cross-references: MetaCyc 3.5.1.76-RXN; KEGG R04727
General form of 5 reaction(s):
- N-(2-phenylethyl)acetamide + H2O = 2-phenylethylamine + acetate (RHEA:23952)
- N-acetylserotonin + H2O = serotonin + acetate (RHEA:67196)
- N-acetyltyramine + H2O = tyramine + acetate (RHEA:67200)
- N-acetyltryptamine + H2O = tryptamine + acetate (RHEA:67204)
- melatonin + H2O = 5-methoxytryptamine + acetate (RHEA:67208)

Enzymes curated in Swiss-Prot (6 proteins, 6 organisms):
- Homo sapiens (Human): AADAC, Deacylase AADAC (P22760; physiological direction left-to-right; experimental; PMID:37002641)
- Mus musculus (Mouse): Aadac, Deacylase AADAC (Q99PG0; physiological direction left-to-right; experimental; PMID:37002641)
- Rattus norvegicus (Rat): Aadac, Deacylase AADAC (Q9QZH8; physiological direction left-to-right; experimental; PMID:37002641)
- Bos taurus (Bovine): AADAC, Deacylase AADAC (Q0P5B7; physiological direction left-to-right; by similarity)
- Oryctolagus cuniculus (Rabbit): AADAC, Deacylase AADAC (Q7M370; physiological direction left-to-right; by similarity)
- Pseudomonas putida (Arthrobacter siderocapsulatus): Arylalkyl acylamidase (P35902)

Literature: PMID:1396711
